A Gene Regulatory Network Model for Floral Transition of the Shoot Apex in Maize and Its Dynamic Modeling
A Gene Regulatory Network Model for Floral Transition of the Shoot Apex in Maize and Its Dynamic Modeling. Zhanshan Dong, et al. PLoS One. 2012;7(8):e43450. PMC3422250, F1

The GRN model is divided into two components: leaf and shoot apical meristem (SAM). It includes several pathways: light transduction, circadian clock, photoperiod, autonomous, aging, GA pathways and pathway integration. Thick lines are confirmed by genetic analysis. Thin lines are based on comparative genomics. Arrows between genes stand for promotion or activation. T bars between genes stand for inhibition or suppression. Dashed lines stand for putative relationships derived through comparative genomics. Genes highlighted in yellow background are selected for the DGN modeling.
